MNXR118385: reaction in the MetaNetX namespace

Reaction: porifersta-8,25(27)-dienol (MNXM114548) = porifersta-7,25(27)-dienol (MNXM1368676)
Mass and charge balanced.
Compounds:
- porifersta-8,25(27)-dienol (MNXM114548; metacycM:CPD-14903), C29H48O, charge 0, SMILES C=C(C)[C@@H](CC)CC[C@@H](C)[C@H]1CC[C@H]2C3=C(CC[C@]12C)[C@@]1(C)CC[C@H](O)C[C@@H]1CC3
- porifersta-7,25(27)-dienol (MNXM1368676; metacycM:CPD-14902), C29H48O, charge 0, SMILES C=C(C)[C@@H](CC)CC[C@@H](C)[C@H]1CC[C@H]2C3=CC[C@H]4C[C@@H](O)CC[C@]4(C)[C@H]3CC[C@]12C
EC numbers: 5.3.3

The same reaction in each source database:
- MetaCyc RXN-13894: porifersta-8,25(27)-dienol => porifersta-7,25(27)-dienol
- ModelSEED rxn42561: porifersta-8,25(27)-dienol = porifersta-7,25(27)-dienol
